Caption: Figure 6. De novo purine nucleotide biosynthesis pathway. The de novo purine nucleotide biosynthetic pathway from phosphoribosyl pyrophosphate (PRPP) to IMP is shown. The numbered reactions are catalyzed by the following monofunctional enzymes: 1, glutamine phosphoribosylpyrophosphate amidotransferase (GPAT); 4, formylglycinamide ribonucleotide synthase (FGAM synthetase); and 8, adenylosuccinate lyase (ASL). Reactions 2, 3 and 5 are catalyzed by the trifunctional glycinamide ribonucleotide (GAR) formyltransferase (GARFTase) which contains GAR synthase (GARS; reaction 2), GAR formyltransferase (GARFTase; reaction 3) and 5-amino-4-imidazole ribonucleotide synthase (AIRS; reaction 5) activities. Reactions 6 and 7 are catalyzed by the bifunctional phosphoribosylaminoimidazole carboxylase/ phosphoribosylaminoimidazole succinocarboxamide synthetase (PAICS) enzyme, which contains carboxyaminoimidazole ribonucleotide synthase (CAIRS; reaction 6) and 5-aminoimidazole-4-(N-succinylocarboxamide) ribonucleotide synthase (SAICARS; reaction 7) activities. Reactions 9 and 10 are catalyzed by a bifunctional enzyme, 5-amino-4-imidazolecarboxamide ribonucleotide (AICAR) formyltransferase (AICARFTase)/IMP cyclohydrolase (ATIC) that sequentially catalyzes the last two steps in the pathway for de novo synthesis of IMP. Folate-dependent reactions (reactions 3 and 9) in which 10-CHO-THF serves as the one-carbon donor are catalyzed by GARFTase and AICARFTase. 5-Aminoimidazole-4-carboxamide (AICA) and AICAR can be metabolized to AICAR monophosphate (ZMP) by adenine phosphoribosyl transferase (APRT) and adenosine kinase (AK), respectively, thus circumventing the reaction catalyzed by GARFTase.
Paper: The human proton-coupled folate transporter. Sita Kugel Desmoulin, et al. Cancer Biol Ther. 2012 Dec 1;13(14):1355-1373. PMC3542225, F6
Pathway figure: The human proton-coupled folate transporter
